fenvalerate
Mus musculus, Comparative Toxicogenomics Database, MeSH C017690

Fenvalerate results in decreased expression of mRNA:
- Cd36, Igf2, Slc38a1, Slc38a2, Thra, Thrb, Vegfa (PMID 28369636)
- Bdnf, Ngfr, Ntrk2 (PMID 34358930)
- Cyp11a1, Star (PMID 18053657)
- Cyp17a1 (PMID 20063364)
- Igf1 (PMID 22210404)
- Ryr1 (PMID 19428952)

Fenvalerate affects the methylation of gene:
- Ace, Foxo3, Hap1, Nr3c2, Pml, Ptgfrn (PMID 23548413)

Fenvalerate results in increased expression of mRNA:
- Itpr1, Itpr3 (PMID 19428952)
- Calm1 (PMID 22437841)

Fenvalerate results in decreased expression of protein:
- Cyp11a1, Star (PMID 18053657)
- Cyp17a1 (PMID 20063364)

Fenvalerate results in increased expression of protein:
- Ar (PMID 21232584)
- Calm1 (PMID 22437841)

Fenvalerate results in decreased activity of protein:
- Cyp11a1 (PMID 18053657)
- Kynu (PMID 7175102)

Fenvalerate results in increased activity of protein:
- Gusb, Kyat1 (PMID 7175102)

Fenvalerate results in decreased phosphorylation of protein:
- Mapk1, Mapk3 (PMID 22210404)

Fenvalerate affects the expression of protein:
- Hsd17b1 (PMID 21232584)

Fenvalerate results in decreased secretion of protein:
- Igf1 (PMID 22210404)

Fenvalerate results in decreased localization of protein:
- Thrb (PMID 28369636)

Interactions in context:
- CES2E protein affects the metabolism of fenvalerate (PMID 15123619)
- fenvalerate binds to and results in increased activity of NR1I2 protein (PMID 21115097)

Effects on cell and tissue processes:
- fenvalerate affects calcium ion homeostasis, in Testis, Cell Line (PMID 29040059)
- fenvalerate affects circadian rhythm, in Testis, Cell Line (PMID 29040059)
- [fenvalerate affects circadian rhythm] which affects testosterone biosynthetic process, in Testis, Cell Line (PMID 29040059)
- [fenvalerate affects circadian rhythm] which affects the expression of BMAL1 mRNA, in Testis, Cell Line (PMID 29040059)
- [fenvalerate affects circadian rhythm] which affects the expression of NR1D1 mRNA, in Testis, Cell Line (PMID 29040059)
- [fenvalerate affects circadian rhythm] which affects the expression of RORA mRNA, in Testis, Cell Line (PMID 29040059)
- [fenvalerate affects circadian rhythm] which affects the expression of STAR mRNA, in Testis, Cell Line (PMID 29040059)
- fenvalerate affects labyrinthine layer blood vessel development, in Placenta (PMID 28369636)
- fenvalerate affects memory (PMID 34358930)
- fenvalerate results in decreased neurogenesis, in CA3 Region, Hippocampal (PMID 34358930)
- fenvalerate affects regulation of DNA-binding transcription factor activity, in Placenta (PMID 28369636)
- fenvalerate results in decreased testosterone biosynthetic process, in Testis, Cell Line (PMID 29040059)
- fenvalerate affects visual learning (PMID 34358930)
